Kinetic measurements of one enzymatic reaction
Lactobacillus delbrueckii subsp. bulgaricus: D-lactate dehydrogenase (EC 1.1.1.28), ldhA (P26297). Source: Glutamate 264 modulates the pH dependence of the NAD(+)-dependent D-lactate dehydrogenase (PMID 1356978).
  reverse direction; recombinant; pH 7.5, 25 °C; kcat 1200 s^-1, concentration(NADH) 0.0002 M, kcat/Km(Oxaloacetate) 1.7e+05 M^-1 s^-1, Km(Oxaloacetate) 0.007 M
  reverse direction
  reverse direction; recombinant; pH 5.5, 25 °C; Km(Oxaloacetate) 0.0025 M, kcat 221 s^-1, kcat 720 s^-1, concentration(NADH) 0.0002 M, kcat/Km(Oxaloacetate) 8.8e+04 M^-1 s^-1
Lactobacillus delbrueckii subsp. bulgaricus: D-lactate dehydrogenase (EC 1.1.1.28), ldhA (P26297). Source: Primary structure, physicochemical properties, and chemical modification of NAD(+)-dependent D-lactate dehydrogenase. Evidence for the presence of Arg-235, His-303, Tyr-101, and Trp-19 at or near the active site (PMID 1569100).
  reverse direction; pH 7.5, 25 °C; Km(Oxaloacetate) 0.009 M, kcat 1200 s^-1, concentration(NADH) 0.0002 M, kcat/Km(Oxaloacetate) 1.33e+05 M^-1 s^-1
Lactobacillus helveticus: D-lactate dehydrogenase (EC 1.1.1.28), P30901. Source: Cloning and overexpression of Lactobacillus helveticus D-lactate dehydrogenase gene in Escherichia coli (PMID 1396685).
  reverse direction; pH 7.5, 25 °C; Km(Oxaloacetate) 0.0036 M, concentration(NADH) 0.00014 M, kcat/Km(Oxaloacetate) 8.2e+04 M^-1 s^-1, kcat 295 s^-1
  reverse direction; recombinant; pH 7.5, 25 °C; concentration(NADH) 0.00014 M, kcat 250 s^-1, Km(Oxaloacetate) 0.0042 M
Methanocaldococcus jannaschii: malate dehydrogenase (EC 1.1.1.37), comC (Q58820). Source: Identification of an Archaeal 2-Hydroxy Acid Dehydrogenase Catalyzing Reactions Involved in Coenzyme Biosynthesis in Methanoarchaea (PMID 10850983).
  forward direction; rate law Michaelis-Menten; recombinant; pH 9.5, 70 °C; Vmax 5e-05 ± 3.333e-06 mol s^-1 g^-1, Km(D-Malate) 0.00031 ± 9e-05 M, concentration(NAD+) 0.001 M, concentration(D-Malate) 0 to 0.008 M, Vmax/Km(D-Malate) 150 s^-1 g^-1

Reaction: NAD+ + D-Malate <-> NADH + H+ + Oxaloacetate (SABIO-RK)